A KEGG ortholog group

[Diseases]
* Cystic leukoencephalopathy without megalencephaly (H00878)

[Functional classification]
* KEGG Orthology (KO) > Brite Hierarchies > Protein families: genetic information processing > Transfer RNA biogenesis
* Enzymes > 4. Lyases > 4.6  Phosphorus-oxygen lyases > 4.6.1  Phosphorus-oxygen lyases (only sub-subclass identified to date) > 4.6.1.19  this ortholog
* Transfer RNA biogenesis > Eukaryotic type > 3'processing and CCA adding factors > 3'processing factors
* Transfer RNA biogenesis > Prokaryotic type > 3'processing and CCA adding factors > 3'processing factors

This ortholog is ribonuclease T2.
KEGG ortholog K01166
Symbol: RNASET2
EC: 4.6.1.19

[Genes in model organisms]
* Homo sapiens (human): RNASET2
* Mus musculus (house mouse): Rnaset2a, Rnaset2b
* Drosophila melanogaster (fruit fly): RNaseX25
* Caenorhabditis elegans (nematode): rnst-2
* Saccharomyces cerevisiae (budding yeast): RNY1
* Arabidopsis thaliana (thale cress): AT1G14210, AT1G14220, RNS3, RNS1, RNS2
* Rattus norvegicus (rat): Rnaset2
* Danio rerio (zebrafish): rnaset2l, rnaset2
* Oryza sativa japonica (Japanese rice): 107276797, 107278191, 4325103, 4325104, 4343992, 4345656, 4347708, 4347709

[Cross-references]
* GO: 0033897

[References]
* Luhtala N and Parker R. T2 Family ribonucleases: ancient enzymes with diverse roles. Trends Biochem Sci 35:253-9 (2010) doi:10.1016/j.tibs.2010.02.002
* Thompson DM and Parker R. The RNase Rny1p cleaves tRNAs and promotes cell death during oxidative stress in Saccharomyces cerevisiae. J Cell Biol 185:43-50 (2009) doi:10.1083/jcb.200811119
